Target: EPO
Organism: Homo sapiens
Identifier: P01588
Protein name: Erythropoietin

Regulation collected from pathway and interaction resources:
- EPOR (Erythropoietin receptor) inhibits EPO [BioGRID, CellCall, CellPhoneDB, Cui2007, DIP, HINT, HPMR, HPRD, InnateDB, IntAct, KEGG, Lit-BM-17, SPIKE, Wang; PMID 10318834, 15358619, 17327410, 9808045, 8662939, 9030560, 9774108, 29997244, 9442088, 21889455, 17145710]
- ARNT+HIF1A complex activates EPO [SPIKE; PMID 14517667, 18314489, 8408001]
- HIF1A (Hypoxia-inducible factor 1-alpha) activates EPO [BioGRID, HINT, Wang; PMID 11306706, 11532856, 15674338]
- ARNT+EPAS1 complex acts on EPO [SPIKE; PMID 9000051]
- RARA (Retinoic acid receptor alpha) acts on EPO [SPIKE; PMID 16081280]
- Signalling regulators without a cited paper, each activates EPO: ARNT, COPS5, CREB1, CREBBP, EP300, EPAS1, IL6R, IL9, JUN, KITLG, MAPK1, NCOA1, NCOA2, SIRT1, STAT3 [Wang]
- Signalling regulators without a cited paper, each inhibits EPO: CSF2, IFNG, IL10, IL1B, MAP4K1, PSMC5, PTPN6, SH2B3 [Wang]; IL3 [Cui2007, Wang]
- HIF1A (Hypoxia-inducible factor 1-alpha) induces transcription of EPO [DoRothEA-A, ExTRI, GEREDB, KEGG, NTNU.Curated, PAZAR, Pavlidis2021, RegNetwork, SIGNOR, TFe, TRED, TRRUST, DoRothEA confidence A; PMID 10202154, 10207038, 10415537, 10477681, 10559391, 10837481, 11001829, 11707426, 11812905, 11914036, 11971899, 14741200, 15315937, 15347669, 15838297, 16189267, 16281953, 16684536, 17712557, 18423195, 20043814, 20404921, 20631191, 21054399, 21212189, 21309574, 24023421, 7836384, 7852211, 8089148, 8260699, 8660378, 8663540, 8756616, 8900415, 9235919, 9236155, 9654078]
- EPAS1 (Endothelial PAS domain-containing protein 1) induces transcription of EPO [DoRothEA-A, ExTRI, PAZAR, TFe, DoRothEA confidence A; PMID 16281953, 16971531, 17712557, 17804822, 18056838, 9000051, 9113979]
- ARNT (Aryl hydrocarbon receptor nuclear translocator) induces transcription of EPO [DoRothEA-A, ExTRI, KEGG, PAZAR, TRRUST, DoRothEA confidence A; PMID 10207038, 11782478, 20631191, 8089148, 8408001, 8663540]
- HNF4A (Hepatocyte nuclear factor 4-alpha) induces transcription of EPO [DoRothEA-A, ExTRI, HTRI, HTRIdb, NTNU.Curated, PAZAR, DoRothEA confidence A; PMID 14741200, 21988864, 7891708, 9027736, 9371982, 9510530]
- GATA2 (Endothelial transcription factor GATA-2) represses transcription of EPO [DoRothEA-A, ENCODE-distal, ExTRI, HTRI, HTRIdb, NTNU.Curated, TFactS, TRRUST, DoRothEA confidence A; PMID 11169463, 12223449, 16684536, 8677751]
- GATA1 (Erythroid transcription factor) activates (majority of sources) or inhibits EPO [DoRothEA-A, ExTRI, GEREDB, HTRI, HTRIdb, NTNU.Curated, TFactS, TRRUST, DoRothEA confidence A; PMID 16471262, 8288642, 8677751]
- RXRA (Retinoic acid receptor RXR-alpha) induces transcription of EPO [ExTRI, GEREDB, NTNU.Curated; PMID 11297512, 15766748, 21138976]
- FOSB+JUN complex induces transcription of EPO [ExTRI, NTNU.Curated; PMID 10352021, 22138754]
- FOSB+JUNB complex induces transcription of EPO [ExTRI, NTNU.Curated; PMID 10352021, 22138754]
- FOSB+JUND complex induces transcription of EPO [ExTRI, NTNU.Curated; PMID 10352021, 22138754]
- FOSL1+JUN complex induces transcription of EPO [ExTRI, NTNU.Curated; PMID 10352021, 22138754]
- FOSL1+JUNB complex induces transcription of EPO [ExTRI, NTNU.Curated; PMID 10352021, 22138754]
- FOSL1+JUND complex induces transcription of EPO [ExTRI, NTNU.Curated; PMID 10352021, 22138754]
- FOSL2+JUN complex induces transcription of EPO [ExTRI, NTNU.Curated; PMID 10352021, 22138754]
- FOSL2+JUNB complex induces transcription of EPO [ExTRI, NTNU.Curated; PMID 10352021, 22138754]
- FOSL2+JUND complex induces transcription of EPO [ExTRI, NTNU.Curated; PMID 10352021, 22138754]
- FOS+JUN complex induces transcription of EPO [ExTRI, NTNU.Curated; PMID 10352021, 22138754]
- FOS+JUNB complex induces transcription of EPO [ExTRI, NTNU.Curated; PMID 10352021, 22138754]
- FOS+JUND complex induces transcription of EPO [ExTRI, NTNU.Curated; PMID 10352021, 22138754]
- JUN complex induces transcription of EPO [ExTRI, NTNU.Curated; PMID 10352021, 22138754]
- JUNB complex induces transcription of EPO [ExTRI, NTNU.Curated; PMID 10352021, 22138754]
- JUNB+JUND complex induces transcription of EPO [ExTRI, NTNU.Curated; PMID 10352021, 22138754]
- JUND complex induces transcription of EPO [ExTRI, NTNU.Curated; PMID 10352021, 22138754]
- JUN+JUNB complex induces transcription of EPO [ExTRI, NTNU.Curated; PMID 10352021, 22138754]
- JUN+JUND complex induces transcription of EPO [ExTRI, NTNU.Curated; PMID 10352021, 22138754]
- NR2C1 (Nuclear receptor subfamily 2 group C member 1) induces transcription of EPO [ExTRI, HTRI, HTRIdb, DoRothEA confidence D; PMID 7891708, 8626614]
- SP1 (Transcription factor Sp1) induces transcription of EPO [ExTRI, NTNU.Curated, RegNetwork, TRED, TRRUST, DoRothEA confidence A; PMID 14741200, 22138754]
- ATF3 (Cyclic AMP-dependent transcription factor ATF-3) induces transcription of EPO [ExTRI, NTNU.Curated; PMID 22138754]
- EGR1 (Early growth response protein 1) induces transcription of EPO [ENCODE-distal, PAZAR, Pavlidis2021, DoRothEA confidence D; PMID 24695083]
- EP300 (Histone acetyltransferase p300) induces transcription of EPO [ENCODE-distal, TRRUST; PMID 20368990]
- GATA3 (Trans-acting T-cell-specific transcription factor GATA-3) represses transcription of EPO [DoRothEA-A, HTRI, HTRIdb, NTNU.Curated, TRRUST, DoRothEA confidence A; PMID 8677751]
- JUN (Transcription factor Jun) induces transcription of EPO [ExTRI, NTNU.Curated; PMID 22138754]
- NCOA1 (Nuclear receptor coactivator 1) induces transcription of EPO [ExTRI, TRRUST, DoRothEA confidence D; PMID 20368990]
- NCOA3 (Nuclear receptor coactivator 3) induces transcription of EPO [ExTRI, TRRUST, DoRothEA confidence D; PMID 20368990]
- NR2F1 (COUP transcription factor 1) represses transcription of EPO [DoRothEA-A, ExTRI, HTRI, HTRIdb, TFactS, TRRD, DoRothEA confidence A; PMID 7891708]
- NR3C1 (Glucocorticoid receptor) induces transcription of EPO [ExTRI, NTNU.Curated; PMID 20631191]
- RORA (Nuclear receptor ROR-alpha) induces transcription of EPO [HTRI, HTRIdb, DoRothEA confidence D; PMID 7891708]
- SMAD3 (SMAD family member 3) induces transcription of EPO [ExTRI, NTNU.Curated, RegNetwork, TFactS, TRED, TRRUST, DoRothEA confidence A; PMID 14741200]
- SMAD4 (SMAD family member 4) induces transcription of EPO [NTNU.Curated, RegNetwork, TFactS, TRED, TRRUST, DoRothEA confidence A; PMID 14741200]
- Transcription factors without a cited paper, each regulates transcription of EPO: CEBPA [PAZAR, RegNetwork, TRED, DoRothEA confidence A]
- hsa-miR-125b targets the mRNA of EPO [miRTarBase; PMID 24165569]
- hsa-miR-144* targets the mRNA of EPO [miRTarBase; PMID 36763178]
- hsa-miR-451a targets the mRNA of EPO [ncRDeathDB; PMID 25324845]
- hsa-miR-451b targets the mRNA of EPO [ncRDeathDB; PMID 25324845]
- hsa-miR-885-5p targets the mRNA of EPO [ncRDeathDB; PMID 25324845]
- Binding partners, no direction known: IGF1 [Cui2007, Wang]; SETD2 [KEGG]

Intercellular roles and location: ecm, extracellular, intracellular, ligand, receptor, secreted
SignaLink pathways: JAK/STAT